One subsystem of Jerby2010_Liver_Metabolism (BioModels MODEL1009150002), a genome-scale metabolic model of an unnamed organism: 4 reactions.

- L-Gulono-1,4-lactone + NADP+ ⇌ D-glucurono-6,3-lactone + H+ + NADPH in the cytoplasm. glucuronolactone reductase (EC 1.1.1.20), no gene assigned.
- D-Glucuronate + H+ ⇌ D-glucurono-6,3-lactone + H2O in the endoplasmic_reticulum. uronolactonase, endoplasmic reticulum (EC 3.1.1.19), no gene assigned.
- Dehydroascorbate + 2 Reduced glutathione → L-Ascorbate + Oxidized glutathione in the cytoplasm. Glutathione dehydrogenase (dehydroascorbate reductase) (EC 1.8.5.1), no gene assigned.
- L-Gulonate + H+ ⇌ L-Gulono-1,4-lactone + H2O in the endoplasmic_reticulum. gluconolactonase, endoplasmic reticulum (EC 3.1.1.17, 3.1.1.25), no gene assigned.

Subsystem: Ascorbate and Aldarate Metabolism